Data on one enzyme class from the literature (BRENDA) (part 16 of 21)
Reaction: Release of an N-terminal amino acid, Xaa-/-Yaa- from a peptide, amide or arylamide. Xaa is preferably Ala, but may be most amino acids including Pro (slow action). When a terminal hydrophobic residue is followed by a prolyl residue, the two may be released as an intact Xaa-Pro dipeptide

Source tissue (continued):
- fibroblast (nonstimulated from healthy skin, expression analysis, 100% expression of CD13, high density expression on the cell surface); Homo sapiens [Gabrilovac 2004]
- fibroblast (surrounding a lung tumor nest); Homo sapiens [Ichimura 2006]
- fibrosarcoma cell; Homo sapiens [Garde 2007]
- forebrain (both CD13 and galectin-3 are exclusively co-expressed during the angiogenic stage of mouse forebrain development); Mus musculus [Yang 2007]
- gill (high enzyme activity); Oncorhynchus mykiss, Sparus aurata [Agirregoitia 2005]
- gingiva; Homo sapiens [Kunii 2005]
- granulocyte; Homo sapiens [Lendeckel 2004, Turner 2004]
- gut; Acyrthosiphon pisum [Linz 2015]
- H9 cell; Homo sapiens [Lendeckel 2004]
- HaCaT cell (keratinocyte cell line, high activity); Homo sapiens [Thielitz 2004]
- HBL-52 cell; Homo sapiens [Mawrin 2009]
- heart; Rattus norvegicus [Jardinaud 2004, Gasparello-Clemente 2003]
- heart (expression only in the early developmental stages); Gallus gallus [Sihn 2006]
- heart mouse model of cardiac angiogenesis; Mus musculus [Buehler 2006]
- HEK-293 cell; Homo sapiens [Demaegdt 2006, Lukaszuk 2008]
- HeLa cell; Homo sapiens [Tsukamoto 2008]
- helper T-lymphocyte; Homo sapiens [Ansorge 2009]
- hematopoietic cell (CD13); Homo sapiens [Turner 2004]
- hematopoietic stem cell; Homo sapiens [Turner 2004]
- Hep-G2 cell; Homo sapiens [Gong 2016]
- hepatocellular carcinoma cell (neoplastic lievre tissue, canalicular pattern of the enzyme, overview); Homo sapiens [Roecken 2005]
- hepatocyte (positive staining for the enzyme is limited strictly to the membrane of the hepatocytes that consist of bile canaliculi); Rattus norvegicus [Shibata 2016]
- hippocampus; Rattus norvegicus [Irazusta 2003]
- HL-60 cell; Homo sapiens [Gabrilovac 2008]
- HRA cell (had low levels of APN/CD13); Homo sapiens [Cui 2010]
- HT-1080 cell; Homo sapiens [Garde 2007, von Wallbrunn 2008, Shim 2008]
- HT-1080 cell (fibrosarcoma cell line); Homo sapiens [Chang 2005]
- Huh-7 cell; Homo sapiens [Inagaki 2010]
- human umbilical vein endothelial cell (i.e. HUVEC); Homo sapiens [Saitoh 2006]
- HUT-125 cell (lung adenocarcinoma cell line); Homo sapiens [Chang 2005]
- HUVEC cell; Homo sapiens [Garde 2007, Yang 2007, Petrovic 2007]
- hypothalamus; Rattus norvegicus [Irazusta 2003]
- ileal mucosa; Rattus norvegicus [Timofeeva 2008]
- ileum; Sus scrofa [Maroux 1973]
- intestinal epithelium; Homo sapiens [Mina-Osorio 2008]
- intestinal mucosa; Sus scrofa [Bernkop-Schnurch 2001]
- intestine; Sus scrofa, Homo sapiens, Rattus norvegicus, Gallus gallus [Terashima 1995, Lalu 1986, Erickson 1983, McClellan 1980, Sj¸str¸m 1978, Gray 1977, Kim 1976, Olsen 1988, Wojnarowska 1975, Lendeckel 2004, Jardinaud 2004, Turner 2004, Jamadar 2003]
- IOMM-Lee cell; Homo sapiens [Mawrin 2009]
- jejunal mucosa; Rattus norvegicus [Timofeeva 2008]
- jejunum; Rattus norvegicus, Sus scrofa [Kozak 1982, Maroux 1973]
- K-562 cell; Homo sapiens [Lendeckel 2004]
- Kaposi's sarcoma cell (Kaposi sarkoma-derived endothelial cell); Homo sapiens [Garde 2007]
- KARPAS-299 cell; Homo sapiens [Lendeckel 2004]
- keratinocyte (nonstimulated from healthy skin, expression analysis, 30% of keratinocytes express CD13, lower density expression on the cell surface); Homo sapiens [Gabrilovac 2004]
- keratinocyte (primary split-skin keratinocytes, high activity); Homo sapiens [Thielitz 2004]
- kidney; Sus scrofa, Torpedo marmorata, Rattus norvegicus, Oryctolagus cuniculus, Homo sapiens, Mus musculus [Delange 1971, Schalk 1994, O'Callaghan B.; Synguelakis 1994, Tate 1985, Gros 1985, Kozak 1982, Wachsmuth 1966a, Wachsmuth 1966b, Watt 1989, Malfroy 1989, Yang 1993, Grembecka 2003, Lendeckel 2004, Jardinaud 2004, Turner 2004, Witek 2004, Albrecht 2006, Li 2007, Proost 2007, Yang 2008, Li 2008, Grzywa 2008, Wang 2008, Tu 2008, Shang 2008b]
- kidney; further papers [Li 2009a, Li 2009b, Timofeeva 2008, Yang 2009, Liu 2009a, Grzywa 2010b, Li 2010, Quesada 2017]
- kidney (cortex and medulla); Rattus norvegicus [Gasparello-Clemente 2003]
- kidney (high enzyme activity); Oncorhynchus mykiss, Sparus aurata [Agirregoitia 2005]
- kidney (highest enzyme activity); Rattus norvegicus [Agirregoitia 2005]
- kidney (located in brush border of a renal proximal tubule and the small intestine, and the surface membrane of bile canaliculi); Rattus norvegicus [Shibata 2016]
- kidney (renal proximal tubule, no immunoreactivity to the antiserum is found in the glomeruli, in the distal renal tubular epithelial cells, or in the renal tubules in the medulla); Rattus norvegicus [Shibata 2016]
- larva; Aedes aegypti, Manduca sexta, Plutella xylostella, Trichoplusia ni, Bombyx mori [Pootanakit 2003, Adang 2004, Wang 2005b, Shitomi 2006]
- larva (expression of isozymes APN1 and APN2 during larval development in neostatestage and third larval stage and during the entire development, respectively); Helicoverpa punctigera [Adang 2004]
- larva (the protein localizes to the apical side of posterior midgut epithelial cells of larva); Aedes aegypti [Chen 2009]
- leaf; Cucumis sativus [Yamauchi 2001]
- leukocyte; Homo sapiens [Lendeckel 2004, Bauvois 2006]
- leukocyte (polymorphonuclear leukocytes, i.e. PMN, from heparinized venous blood); Homo sapiens [Kunii 2005]
- liver; Rattus norvegicus, Sus scrofa, Homo sapiens, Mus musculus [Jardinaud 2004, Turner 2004, Mina-Osorio 2006a, Witek 2004, Timofeeva 2008, Mina-Osorio 2008]
- liver (fluorometric detection of LAP in human liver microsomes of cancer cells); Homo sapiens [Gong 2016]
- liver (healthy, expression pattern of the enzyme, overview); Homo sapiens [Roecken 2005]
- liver (located in brush border of a renal proximal tubule and the small intestine, and the surface membrane of bile canaliculi); Rattus norvegicus [Shibata 2016]
- liver (positive staining for the enzyme is limited strictly to the membrane of the hepatocytes that consist of bile canaliculi, but no signal is seen in the sinusoidal wall. The low expression of the enzyme in the liver might be due to the limited localization on the bile canaliculi); Rattus norvegicus [Shibata 2016]
- LNCaP cell; Homo sapiens [Teranishi 2008]
- lung; Rattus norvegicus, Homo sapiens [Jardinaud 2004, Chang 2005, Gasparello-Clemente 2003]
- lung (fibroblast); Homo sapiens [Wentworth 2005]
- lung (high enzyme activity); Rattus norvegicus [Agirregoitia 2005]
- lung (located on endothelial cells in blood vessels); Sus scrofa [Turner 2004]
- lung (normal and neoplastic tissue, CD13 expression analysis, low expression of CD13 in adenocarcinoma and adenosquamous cell carcinoma, overview); Homo sapiens [Ichimura 2006]
- lung adenocarcinoma cell; Homo sapiens [Chang 2005]
- lung epithelial cell; Homo sapiens [Kuehlmann 2009]
- lung squamous cell carcinoma cell (CD13 expression analysis, interstitial tissue, blood vessels, and fibroblasts surrounding the tumor nest); Homo sapiens [Ichimura 2006]
- lymphocyte; Homo sapiens [Turner 2004, Mina-Osorio 2008]
- lymphocyte (of peripheral blood, spleen and tonsils); Homo sapiens [Kehlen 2004]
- macrophage; Homo sapiens [Lendeckel 2004, Bauvois 2006]
- macrophage (high enzyme expression, of percardial fluid); Homo sapiens [Kehlen 2004]
- malpighian tubule; Trichoplusia ni [Wang 2005b]
- mammary gland (basal side of the parenchymal cells); Capra hircus [Mabjeesh 2005]
- MCF-7 cell (negative for expression of enzyme); Homo sapiens [von Wallbrunn 2008]
- MEF cell (fibroblast cell line); Mus musculus [Kasman 2005]
- melanoma cell; Homo sapiens [Menrad 1993, Fontijn 2006, Turner 2004]
- mesoderm (somtes, extra- and intraembryonic lateral, and blood islands); Gallus gallus [Sihn 2006]
- midgut; Plutella xylostella, Bombyx mori, Mizuhopecten yessoensis, Manduca sexta, Anopheles gambiae, Lymantria dispar [Nakanishi 2002, Umetsu 2003, Adang 2004, Shitomi 2006, Zhang 2008a, Valaitis 2008]
- midgut (2 isoforms); Aedes aegypti [Pootanakit 2003]
- midgut (four isozymes APN1-4); Trichoplusia ni [Wang 2005b]
- midgut (larvae); Bombyx mori, Manduca sexta, Lymantria dispar [Hua 1998, Tomita 1994, Denholf 1997, Lee 1996]
- midgut (the protein localizes to the apical side of posterior midgut epithelial cells of larva); Aedes aegypti [Chen 2009]
- monocyte; Homo sapiens, Felis catus [Lendeckel 2004, Turner 2004, Takano 2008, Mina-Osorio 2008]
- monocyte (alveolar monocyte); Homo sapiens [Kuehlmann 2009]
- monocyte (functional co-localization of monocytic and THP1 cell enzyme with the Fc gamma receptors CD32 and CD64); Homo sapiens [Riemann 2005]
- monocyte (of percardial fluid); Homo sapiens [Kehlen 2004]
- monocyte (of peripheral blood); Homo sapiens [Mina-Osorio 2005, Mina-Osorio 2006a]
- mucosa; Sus scrofa [Turner 2004]
- muscle; Sus scrofa [Terashima 1995]
- myelocytic leukemia cell; Homo sapiens [Lendeckel 2004]
- myeloid leukemia cell; Homo sapiens [Turner 2004]
- nervous system; Homo sapiens [Mina-Osorio 2008]
- neutrophil; Homo sapiens [Cowburn 2006, Bauvois 2006]
- NIH-3T3 cell (fibroblast cell line); Mus musculus [Kasman 2005]
- oocyst (sporulated); Eimeria tenella [Fetterer 2005]
- ovary cancer cell; Mus musculus, Homo sapiens [Terauchi 2007, Yamashita 2007, Surowiak 2006, Cui 2010]
- P-12 cell; Homo sapiens [Lendeckel 2004]
- pancreas (adult); Rattus norvegicus [Jardinaud 2004]
- PC-3 cell (prostate adenocarcinoma cell line); Homo sapiens [Chang 2005]
- pericardial fluid; Homo sapiens [Lendeckel 2004]
- pericyte; Sus scrofa, Homo sapiens [Turner 2004, Mina-Osorio 2008]
- pericyte (retinal pericyte); Homo sapiens [Cai 2008]
- pituitary gland; Rattus norvegicus, Oncorhynchus mykiss, Sparus aurata [Agirregoitia 2005]
- placenta; Sus scrofa [Turner 2004]
- plasma; Homo sapiens [Huang 1997, Tokioka-Terao 1984]
- prostate cancer cell; Homo sapiens [Turner 2004]
- prostate cancer cell line (APN mRNA expression in hormone-refractory prostate cancer tissue is significantly lower than that in normal prostate tissue); Homo sapiens [Teranishi 2008]
- prostate gland; Homo sapiens [Teranishi 2008]
- Py-41 cell (endothelial cell line); Mus musculus [Kasman 2005]
- rectum (adult); Rattus norvegicus [Jardinaud 2004]
- renal epithelium; Homo sapiens [Mina-Osorio 2008]
- renal proximal tubule; Rattus norvegicus [Yang 2008, Shibata 2016]
- retina (retinal pericyte); Homo sapiens [Cai 2008]
- salivary gland; Mus musculus [Kasman 2005]
- sebocyte; Homo sapiens [Thielitz 2007]
- seminal plasma; Homo sapiens [Huang 1997]
- sense organ; Rattus norvegicus [Jardinaud 2004]
- serum; Homo sapiens, Cavia porcellus [Lalu 1986, Krstanovic 2006, Kawai 2009, Stankovic 2008, Mina-Osorio 2008]
- SF-3061 cell; Homo sapiens [Mawrin 2009]
- SK-N-MC cell; Homo sapiens [Demaegdt 2006]

Enzyme: EC 3.4.11.2: membrane alanyl aminopeptidase.

References:
[Delange 1971] Delange, R.J.; Smith, E.L. Leucine aminopeptidase and other N-terminal exopeptidases (1971), The Enzymes, 2nd Ed. (Boyer, P. D. , Lardy, H. , Myrbäck, K. , eds. ), 3, 81-118.
[Schalk 1994] Schalk, C.; d'Orchymont, H.; Jauch, M.F.; Tarnus, C. 3-Amino-2-tetralone derivatives: novel potent and selective inhibitors of aminopeptidase-M (EC 3.4.11.2) (1994), Arch. Biochem. Biophys., 311, 42-46.
[Menrad 1993] Menrad, A.; Speicher, D.; Wacker, J.; Herlyn, M. Biochemical and functional characterization of aminopeptidase N expressed by human melanoma cells (1993), Cancer Res., 53, 1450-1455.
[O'Callaghan B.; Synguelakis 1994] O'Callaghan B.; Synguelakis, M.; Le Gal La Salle, G.; Morel,N. Characterization of aminopeptidase N from Torpedo marmorata kidney (1994), Biol. Cell., 81, 121-130.
[Terashima 1995] Terashima, H.; Bunnett, N.W. Purification and characterization of aminopeptidase M from muscle and mucosa of the pig intestine (1995), J. Gastroenterol., 30, 696-704.
[Lalu 1986] Lalu, K.; Lampelo, S.; Vanha-Perttula, T. Characterization of three aminopeptidases purified from maternal serum (1986), Biochim. Biophys. Acta, 873, 190-197.
[Tate 1985] Tate, S.S. Microvillus membrane peptidases that catalyze hydrolysis of cysteinylglycine and its derivatives (1985), Methods Enzymol., 113, 471-484.
[Gros 1985] Gros, C.; Giros, B.; Schwartz, J.C. Identification of aminopeptidase M as an enkephalin-inactivating enzyme in rat cerebral membranes (1985), Biochemistry, 24, 2179-2185.
[Erickson 1983] Erickson, R.H.; Kim, Y.S. Interaction of purified brush-border membrane aminopeptidase N and dipeptidyl peptidase IV with lectin-sepharose derivatives (1983), Biochim. Biophys. Acta, 743, 37-42.
[Kozak 1982] Kozak, E.M.; Tate, S.S. Glutathione-degrading enzymes of microvillus membranes (1982), J. Biol. Chem., 257, 6322-6327.
[Huang 1997] Huang, K.; Takahara, S.; Kinouchi, T.; Takeyama, M.; Ishida, T.; Ueyama, H.; Nishi, K.; Ohkubo, I. Alanyl aminopeptidase from human seminal plasma: purification, characterization, and immunohistochemical localization in the male genital tract (1997), J. Biochem., 122, 779-787.
[McClellan 1980] McClellan, J.B.; Garner, C.W. Purification and properties of human intestine alanine aminopeptidase (1980), Biochim. Biophys. Acta, 613, 160-167.
[Sj¸str¸m 1978] Sj¸str¸m, H.; Noren, O.; Jeppesen, L.; Staun, M.; Svensson, B.; Christiansen, L. Purification of different amphiphilic forms of a microvillus aminopeptidase from pig small intestine using immunoadsorbent chromatography (1978), Eur. J. Biochem., 88, 503-511.
[Hua 1998] Hua, G.; Tsukamoto, K.; Taguchi, R.; Tomita, M.; Miyajima, S.; Ikezawa, H. Characterization of aminopeptidase N from the brush border membrane of the larvae midgut of silkworm, Bombyx mori as a zinc enzyme [published erratum appears in Biochim Biophys Acta 1998 Sep 8;1387(1-2):486 (1998), Biochim. Biophys. Acta, 1383, 301-310.
[Gray 1977] Gray, G.M.; Santiago, N.A. Intestinal surface amino-oligopeptidases. I. Isolation of two weight isomers and their subunits from rat brush border (1977), J. Biol. Chem., 252, 4922-4928.
[Maroux 1973] Maroux, S.; Louvard, D.; Baratti, J. The aminopeptidase from hog intestinal brush border (1973), Biochim. Biophys. Acta, 321, 282-295.
[Wachsmuth 1966a] Wachsmuth, E.D.; Fritze, I.; Pfleiderer, G. An aminopeptidase occurring in pig kidney. I. An improved method of preparation. Physical and enzymic properties (1966), Biochemistry, 5, 169-174.
[Kim 1976] Kim, Y.S.; Brophy, E.J. Rat intestinal brush border membrane peptidases. I. Solubilization, purification, and physicochemical properties of two different forms of the enzyme (1976), J. Biol. Chem., 251, 3199-3205.
[Wachsmuth 1966b] Wachsmuth, E.D.; Fritze, I.; Pfleiderer, G. An aminopeptidase occurring in pig kidney. II. A study on the mechanism of the hydrolysis (1966), Biochemistry, 5, 175-182.
[Olsen 1988] Olsen, J.; Cowell, G.M.; Konigshofer, E.; Danielsen, E.M.; Moller, J.; Laustsen, L.; Hansen, O.C.; Welinder, K.G.; Engberg, J.; Hunziker, W.; Spiess, M.; Sj¸str¸m, H.; Noren, O. Complete amino acid sequence of human intestinal aminopeptidase N as deduced from cloned cDNA (1988), FEBS Lett., 238, 307-314.
[Tokioka-Terao 1984] Tokioka-Terao, M.; Hiwada, K.; Kokubu, T. Purification and characterization of aminopeptidase N from human plasma (1984), Enzyme, 32, 65-75.
[Wojnarowska 1975] Wojnarowska, F.; Gray, G.M. Intestinal surface peptide hydrolases: identification and characterization of three enzymes from rat brush border (1975), Biochim. Biophys. Acta, 403, 147-160.
[Tomita 1994] Tomita, M.; Obara, H.; Takesue, Y.; Tamura, H.O.; Miyajima, S.; Taguchi, R.; Ikezawa, H. The interaction of human serum albumin in the native and fully reduced states with apolipoprotein E, serum amyloid protein and very low density lipoproteins from human plasma (1994), Int. J. Biochem., 26, 977-986.
[Watt 1989] Watt, V.M.; Yip, C.C. Amino acid sequence deduced from a rat kidney cDNA suggests it encodes the Zn-peptidase aminopeptidase N (1989), J. Biol. Chem., 264, 5480-5487.
[Denholf 1997] Denholf, P.; Hendrickx, K.; Van Damme, J.; Jansens, S.; Peferoen, M.; Degheele, D.; Van Rie, J. Cloning and characterization of Manduca sexta and Plutella xylostella midgut aminopeptidase N enzymes related to Bacillus thuringiensis toxin-binding proteins (1997), Eur. J. Biochem., 248, 748-761.
[Lee 1996] Lee, M.K.; You, T.H.; Young, B.A.; Cotrill, J.A.; Valaitis, A.P.; Dean, D.H. Aminopeptidase N purified from gypsy moth brush border membrane vesicles is a specific receptor for Bacillus thuringiensis CryIAc toxin (1996), Appl. Environ. Microbiol., 62, 2845-2849.
[Malfroy 1989] Malfroy, B.; Kado-Fong, H.; Gros, C.; Giros, B.; Schwartz, J.C.; Hellmiss, R. Molecular cloning and amino acid sequence of rat kidney aminopeptidase M: a member of a super family of zinc-metallohydrolases (1989), Biochem. Biophys. Res. Commun., 161, 236-241.
[Yang 1993] Yang, X.F.; Milhiet, P.E.; Gaudoux, F.; Crine, P.; Boileau, G. Complete sequence of rabbit kidney aminopeptidase N and mRNA localization in rabbit kidney by in situ hybridization (1993), Biochem. Cell Biol., 71, 278-287.
[Nakanishi 2002] Nakanishi, K.; Yaoi, K.; Nagino, Y.; Hara, H.; Kitami, M.; Atsumi, S.; Miura, N.; Sato, R. Aminopeptidase N isoforms from the midgut of Bombyx mori and Plutella xylostella - their classification and the factors that determine their binding specificity to Bacillus thuringiensis Cry1A toxin (2002), FEBS Lett., 519, 215-220.
[Pootanakit 2003] Pootanakit, K.; Angsuthanasombat, C.; Panyim, S. Identification of two isoforms of aminopeptidase N in Aedes aegypti larval midgut (2003), J. Biochem. Mol. Biol., 36, 508-513.
[Grembecka 2003] Grembecka, J.; Mucha, A.; Cierpicki, T.; Kafarski, P. The most potent organophosphorus inhibitors of leucine aminopeptidase. Structure-based design, chemistry, and activity (2003), J. Med. Chem., 46, 2641-2655.
[Bernkop-Schnurch 2001] Bernkop-Schnurch, A.; Zarti, H.; Walker, G.F. Thiolation of polycarbophil enhances its inhibition of intestinal brush border membrane bound aminopeptidase N (2001), J. Pharm. Sci., 90, 1907-1914.
[Irazusta 2003] Irazusta, J.; Larrinaga, G.; Agirregoitia, N.; Varona, A.; Casis, L. Effects of morphine administration and its withdrawal on rat brain aminopeptidase activities (2003), Regul. Pept., 110, 225-230.
[Lendeckel 2004] Lendeckel, U.; Bukowska, A.; Laettig, J.H.; Brandt, W. Alanyl-aminopeptidases in human T cells. Structures and functions (2004), Aminopeptidases in Biology and Disease (Hooper, N. M. ; Lendechel, U. , eds. ), 2, 201-227.
[Thielitz 2004] Thielitz, A.; Bukowska, A.; Wolke, C.; Vetter, R.; Lendeckel, U.; Wrenger, S.; Hashimoto, Y.; Ansorge, S.; Gollnick, H.; Reinhold, D. Identification of extra- and intracellular alanyl aminopeptidases as new targets to modulate keratinocyte growth and differentiation (2004), Biochem. Biophys. Res. Commun., 321, 795-801.
[Riemann 2005] Riemann, D.; Tcherkes, A.; Hansen, G.H.; Wulfaenger, J.; Blosz, T.; Danielsen, E.M. Functional co-localization of monocytic aminopeptidase N/CD13 with the Fc gamma receptors CD32 and CD64 (2005), Biochem. Biophys. Res. Commun., 331, 1408-1412.
[Jardinaud 2004] Jardinaud, F.; Banisadr, G.; Noble, F.; Melik-Parsadaniantz, S.; Chen, H.; Dugave, C.; Laplace, H.; Rostene, W.; Fournie-Zaluski, M.C.; Roques, B.P.; Popovici, T. Ontogenic and adult whole body distribution of aminopeptidase N in rat investigated by in vitro autoradiography (2004), Biochimie, 86, 105-113.
[Saitoh 2006] Saitoh, Y.; Koizumi, K.; Minami, T.; Sekine, K.; Sakurai, H.; Saiki, I. A derivative of aminopeptidase inhibitor (BE15) has a dual inhibitory effect of invasion and motility on tumor and endothelial cells (2006), Biol. Pharm. Bull., 29, 709-712.
[Yamauchi 2001] Yamauchi, Y.; Ejiri, Y.; Tanaka, K. Purification of an aminopeptidase preferentially releasing N-terminal alanine from cucumber leaves and its identification as a plant aminopeptidase N (2001), Biosci. Biotechnol. Biochem., 65, 2802-2805.
[Fontijn 2006] Fontijn, D.; Duyndam, M.C.; van Berkel, M.P.; Yuana, Y.; Shapiro, L.H.; Pinedo, H.M.; Broxterman, H.J.; Boven, E. CD13/Aminopeptidase N overexpression by basic fibroblast growth factor mediates enhanced invasiveness of 1F6 human melanoma cells (2006), Br. J. Cancer, 94, 1627-1636.
[Umetsu 2003] Umetsu, H.; Arai, M.; Ota, T.; Kudo, R.; Sugiura, H.; Ishiyama, H.; Sasaki, K. Purification and properties of an aminopeptidase from the mid-gut gland of scallop (Patinopecten yessoensis) (2003), Comp. Biochem. Physiol. B, 136B, 935-942.
[Sihn 2006] Sihn, G.; Savary, K.; Michaud, A.; Fournie-Zaluski, M.C.; Roques, B.P.; Corvol, P.; Gasc, J.M. Aminopeptidase N during the ontogeny of the chick (2006), Differentiation, 74, 119-128.
[Turner 2004] Turner, A.J. Membrane alanyl aminopeptidase (2004), Handbook of Proteolytic Enzymes (Barrett, J. ; Rawlings, N. D. ; Woessner, J. F. , eds. ), 1, 289-294.
[Adang 2004] Adang, M.J. Insect aminopeptidase N (2004), Handbook of Proteolytic Enzymes (Barrett, J. ; Rawlings, N. D. ; Woessner, J. F. , eds. ), 1, 296-299.
[Gabrilovac 2004] Gabrilovac, J.; Cupic, B.; Breljak, D.; Zekusic, M.; Boranic, M. Expression of CD13/aminopeptidase N and CD10/neutral endopeptidase on cultured human keratinocytes (2004), Immunol. Lett., 91, 39-47.
[Wang 2005b] Wang, P.; Zhang, X.; Zhang, J. Molecular characterization of four midgut aminopeptidase N isozymes from the cabbage looper, Trichoplusia ni (2005), Insect Biochem. Mol. Biol., 35, 611-620.
[Chang 2005] Chang, Y.W.; Chen, S.C.; Cheng, E.C.; Ko, Y.P.; Lin, Y.C.; Kao, Y.R.; Tsay, Y.G.; Yang, P.C.; Wu, C.W.; Roffler, S.R. CD13 (aminopeptidase N) can associate with tumor-associated antigen L6 and enhance the motility of human lung cancer cells (2005), Int. J. Cancer, 116, 243-252.
[Kehlen 2004] Kehlen, A.; Geisler, M.; Olsen, J.; Sablotzki, A.; Langner, J.; Riemann, D. IL-10 and TGF-beta differ in their regulation of aminopeptidase N/CD13 expression in monocytes (2004), Int. J. Mol. Med., 13, 877-882.
[Shitomi 2006] Shitomi, Y.; Hayakawa, T.; Hossain, D.M.; Higuchi, M.; Miyamoto, K.; Nakanishi, K.; Sato, R.; Hori, H. A novel 96-kDa aminopeptidase localized on epithelial cell membranes of Bombyx mori midgut, which binds to Cry1Ac toxin of Bacillus thuringiensis (2006), J. Biochem., 139, 223-233.
[Cowburn 2006] Cowburn, A.S.; Sobolewski, A.; Reed, B.J.; Deighton, J.; Murray, J.; Cadwallader, K.A.; Bradley, J.R.; Chilvers, E.R. Aminopeptidase N (CD13) regulates tumor necrosis factor-alpha-induced apoptosis in human neutrophils (2006), J. Biol. Chem., 281, 12458-12467.
[Roecken 2005] Roecken, C.; Licht, J.; Roessner, A.; Carl-McGrath, S. Canalicular immunostaining of aminopeptidase N (CD13) as a diagnostic marker for hepatocellular carcinoma (2005), J. Clin. Pathol., 58, 1069-1075.
[Agirregoitia 2005] Agirregoitia, N.; Laiz-Carrion, R.; Varona, A.; Rio, M.P.; Mancera, J.M.; Irazusta, J. Distribution of peptidase activity in teleost and rat tissues (2005), J. Comp. Physiol. B, 175, 433-444.
[Mabjeesh 2005] Mabjeesh, S.J.; Gal-Garber, O.; Milgram, J.; Feuermann, Y.; Cohen-Zinder, M.; Shamay, A. Aminopeptidase N gene expression and abundance in caprine mammary gland is influenced by circulating plasma peptide (2005), J. Dairy Sci., 88, 2055-2064.
[Jamadar 2003] Jamadar, V.K.; Jamdar, S.N.; Dandekar, S.P.; Harikumar, P. Purification and characterization of aminopeptidase from chicken intestine (2003), J. Food Sci., 68, 438-443.
[Mina-Osorio 2005] Mina-Osorio, P.; Ortega, E. Aminopeptidase N (CD13) functionally interacts with FcgammaRs in human monocytes (2005), J. Leukocyte Biol., 77, 1008-1017.
[Mina-Osorio 2006a] Mina-Osorio, P.; Shapiro, L.H.; Ortega, E. CD13 in cell adhesion: aminopeptidase N (CD13) mediates homotypic aggregation of monocytic cells (2006), J. Leukocyte Biol., 79, 719-730.
[Fetterer 2005] Fetterer, R.H.; Miska, K.B.; Barfield, R.C. Partial purification and characterization of an aminopeptidase from Eimeria tenella (2005), J. Parasitol., 91, 1280-1286.
[Kunii 2005] Kunii, R.; Nemoto, E.; Kanaya, S.; Tsubahara, T.; Shimauchi, H. Expression of CD13/aminopeptidase N on human gingival fibroblasts and up-regulation upon stimulation with interleukin-4 and interleukin-13 (2005), J. Periodontal Res., 40, 138-146.
[Bauvois 2006] Bauvois, B.; Dauzonne, D. Aminopeptidase-N/CD13 (EC 3.4.11.2) inhibitors: chemistry, biological evaluations, and therapeutic prospects (2006), Med. Res. Rev., 26, 88-130.
[Witek 2004] Witek, B.; Ochwanowska, E.; Kolataj, A.; Krol, T.; Baranowska, D.; Rafay, J. Insulin-induced changes of proteolytic activity of the lysosomal enzymes (2004), Neuroendocrinol. Lett., 25, 83-86.
[Ichimura 2006] Ichimura, E.; Yamada, M.; Nishikawa, K.; Abe, F.; Nakajima, T. Immunohistochemical expression of aminopeptidase N (CD13) in human lung squamous cell carcinomas, with special reference to bestatin adjuvant therapy (2006), Pathol. Int., 56, 296-300.
[Gasparello-Clemente 2003] Gasparello-Clemente, E.; Casis, L.; Varona, A.; Gil, J.; Irazusta, J.; Silveira, P.F. Aminopeptidases in visceral organs during alterations in body fluid volume and osmolality (2003), Peptides, 24, 1367-1372.
[Krstanovic 2006] Krstanovic, M.; Brgles, M.; Halassy, B.; Frkanec, R.; Vrdoljak, A.; Branovic, K.; Tomasic, J.; Benedetti, F. Purification and characterization of L,(L/D)-aminopeptidase from guinea pig serum (2006), Prep. Biochem. Biotechnol., 36, 175-195.
[Kasman 2005] Kasman, L.M. CD13/aminopeptidase N and murine cytomegalovirus infection (2005), Virology, 334, 1-9.
[Wentworth 2005] Wentworth, D.E.; Tresnan, D.B.; Turner, B.C.; Lerman, I.R.; Bullis, B.; Hemmila, E.M.; Levis, R.; Shapiro, L.H.; Holmes, K.V. Cells of human aminopeptidase N (CD13) transgenic mice are infected by human coronavirus-229E in vitro, but not in vivo (2005), Virology, 335, 185-197.
[Albrecht 2006] Albrecht, S.; Defoin, A.; Salomon, E.; Tarnus, C.; Wetterholm, A.; Haeggstroem, J.Z. Synthesis and structure activity relationships of novel non-peptidic metallo-aminopeptidase inhibitors (2006), Bioorg. Med. Chem., 14, 7241-7257.
[Thielitz 2007] Thielitz, A.; Reinhold, D.; Vetter, R.; Bank, U.; Helmuth, M.; Hartig, R.; Wrenger, S.; Wiswedel, I.; Lendeckel, U.; Kaehne, T.; Neubert, K.; Faust, J.; Zouboulis, C.C.; Ansorge, S.; Gollnick, H. Inhibitors of dipeptidyl peptidase IV and aminopeptidase N target major pathogenetic steps in acne initiation (2007), J. Invest. Dermatol., 127, 1042-1051.
[Garde 2007] Garde, S.V.; Forte, A.J.; Ge, M.; Lepekhin, E.A.; Panchal, C.J.; Rabbani, S.A.; Wu, J.J. Binding and internalization of NGR-peptide-targeted liposomal doxorubicin (TVT-DOX) in CD13-expressing cells and its antitumor effects (2007), Anticancer Drugs, 18, 1189-1200.
[Buehler 2006] Buehler, A.; van Zandvoort, M.A.; Stelt, B.J.; Hackeng, T.M.; Schrans-Stassen, B.H.; Bennaghmouch, A.; Hofstra, L.; Cleutjens, J.P.; Duijvestijn, A.; Smeets, M.B.; de Kleijn, D.P.; Post, M.J.; de Muinck, E.D. cNGR: a novel homing sequence for CD13/APN targeted molecular imaging of murine cardiac angiogenesis in vivo (2006), Arterioscler. Thromb. Vasc. Biol., 26, 2681-2687.
[Yang 2007] Yang, E.; Shim, J.S.; Woo, H.J.; Kim, K.W.; Kwon, H.J. Aminopeptidase N/CD13 induces angiogenesis through interaction with a pro-angiogenic protein, galectin-3 (2007), Biochem. Biophys. Res. Commun., 363, 336-341.
[Li 2007] Li, Q.; Fang, H.; Xu, W. Novel 3-galloylamido-N-substituted-2,6-piperidinedione-N-acetamide peptidomimetics as metalloproteinase inhibitors (2007), Bioorg. Med. Chem. Lett., 17, 2935-2938.
[Petrovic 2007] Petrovic, N.; Schacke, W.; Gahagan, J.R.; OConor, C.A.; Winnicka, B.; Conway, R.E.; Mina-Osorio, P.; Shapiro, L.H. CD13/APN regulates endothelial invasion and filopodia formation (2007), Blood, 110, 142-150.
[Proost 2007] Proost, P.; Mortier, A.; Loos, T.; Vandercappellen, J.; Gouwy, M.; Ronsse, I.; Schutyser, E.; Put, W.; Parmentier, M.; Struyf, S.; Van Damme, J. Proteolytic processing of CXCL11 by CD13/aminopeptidase N impairs CXCR3 and CXCR7 binding and signaling and reduces lymphocyte and endothelial cell migration (2007), Blood, 110, 37-44.
[Terauchi 2007] Terauchi, M.; Kajiyama, H.; Shibata, K.; Ino, K.; Nawa, A.; Mizutani, S.; Kikkawa, F. Inhibition of APN/CD13 leads to suppressed progressive potential in ovarian carcinoma cells (2007), BMC Cancer, 7, 140.
[Tsukamoto 2008] Tsukamoto, H.; Shibata, K.; Kajiyama, H.; Terauchi, M.; Nawa, A.; Kikkawa, F. Aminopeptidase N (APN)/CD13 inhibitor, Ubenimex, enhances radiation sensitivity in human cervical cancer (2008), BMC Cancer, 8, 74.
[Demaegdt 2006] Demaegdt, H.; Lenaerts, P.J.; Swales, J.; De Backer, J.P.; Laeremans, H.; Le, M.T.; Kersemans, K.; Vogel, L.K.; Michotte, Y.; Vanderheyden, P.; Vauquelin, G. Angiotensin AT4 receptor ligand interaction with cystinyl aminopeptidase and aminopeptidase N: [125I]angiotensin IV only binds to the cystinyl aminopeptidase apo-enzyme (2006), Eur. J. Pharmacol., 546, 19-27.
[Yamashita 2007] Yamashita, M.; Kajiyama, H.; Terauchi, M.; Shibata, K.; Ino, K.; Nawa, A.; Mizutani, S.; Kikkawa, F. Involvement of aminopeptidase N in enhanced chemosensitivity to paclitaxel in ovarian carcinoma in vitro and in vivo (2007), Int. J. Cancer, 120, 2243-2250.
[Surowiak 2006] Surowiak, P.; Drag, M.; Materna, V.; Suchocki, S.; Grzywa, R.; Spaczy?ski, M.; Dietel, M.; Oleksyszyn, J.; Zabel, M.; Lage, H. Expression of aminopeptidase N/CD13 in human ovarian cancers (2006), Int. J. Gynecol. Cancer, 16, 1783-1788.
[von Wallbrunn 2008] von Wallbrunn, A.; Waldeck, J.; Hoeltke, C.; Zuehlsdorf, M.; Mesters, R.; Heindel, W.; Schaefers, M.; Bremer, C. In vivo optical imaging of CD13/APN-expression in tumor xenografts (2008), J. Biomed. Opt., 13, 011007.
[Yang 2008] Yang, L.E.; Sandberg, M.B.; Can, A.D.; Pihakaski-Maunsbach, K.; McDonough, A.A. Effects of dietary salt on renal Na+ transporter subcellular distribution, abundance, and phosphorylation status (2008), Am. J. Physiol. Renal Physiol., 295, F1003-F1016.
[Li 2008] Li, S.H.; Li, G.; Huang, H.M.; Xiong, F.; Liu, C.M.; Tu, G.G. The synthesis and preliminary activity assay in vitro of peptide-like derivatives as APN inhibitors (2008), Arch. Pharm. Res., 31, 1231-1239.
[Shim 2008] Shim, J.S.; Park, H.M.; Lee, J.; Kwon, H.J. Global and focused transcriptional profiling of small molecule aminopeptidase N inhibitor reveals its mechanism of angiogenesis inhibition (2008), Biochem. Biophys. Res. Commun., 371, 99-103.
[Zhang 2008a] Zhang, R.; Hua, G.; Andacht, T.M.; Adang, M.J. A 106-kDa aminopeptidase is a putative receptor for Bacillus thuringiensis Cry11Ba toxin in the mosquito Anopheles gambiae (2008), Biochemistry, 47, 11263-11272.
[Grzywa 2008] Grzywa, R.; Oleksyszyn, J. First synthesis of alpha-aminoalkyl-(N-substituted)thiocarbamoyl-phosphinates: inhibitors of aminopeptidase N (APN/CD13) with the new zinc-binding group (2008), Bioorg. Med. Chem. Lett., 18, 3734-3736.
[Wang 2008] Wang, Q.; Chen, M.; Zhu, H.; Zhang, J.; Fang, H.; Wang, B.; Xu, W. Design, synthesis, and QSAR studies of novel lysine derives as amino-peptidase N/CD13 inhibitors (2008), Bioorg. Med. Chem., 16, 5473-5481.
[Tu 2008] Tu, G.; Li, S.; Huang, H.; Li, G.; Xiong, F.; Mai, X.; Zhu, H.; Kuang, B.; Xu, W.F. Novel aminopeptidase N inhibitors derived from 1,3,4-thiadiazole scaffold (2008), Bioorg. Med. Chem., 16, 6663-6668.
[Shang 2008b] Shang, L.; Wang, Q.; Fang, H.; Mu, J.; Wang, X.; Yuan, Y.; Wang, B.; Xu, W. Novel 3-phenylpropane-1,2-diamine derivates as inhibitors of aminopeptidase N (APN) (2008), Bioorg. Med. Chem., 16, 9984-9990.
[Li 2009a] Li, X.; Wang, J.; Li, J.; Wu, J.; Li, Y.; Zhu, H.; Fan, R.; Xu, W. Novel aminopeptidase N inhibitors derived from antineoplaston AS2-5 (Part I) (2009), Bioorg. Med. Chem., 17, 3053-3060.
[Li 2009b] Li, X.; Wang, Y.; Wu, J.; Li, Y.; Wang, Q.; Xu, W. Novel aminopeptidase N inhibitors derived from antineoplaston AS2-5 (Part II) (2009), Bioorg. Med. Chem., 17, 3061-3071.
[Mawrin 2009] Mawrin, C.; Wolke, C.; Haase, D.; Krueger, S.; Firsching, R.; Keilhoff, G.; Paulus, W.; Gutmann, D.H.; Lal, A.; Lendeckel, U. Reduced activity of CD13/aminopeptidase N (APN) in aggressive meningiomas is associated with increased levels of SPARC (2009), Brain Pathol., 20, 200-210.
[Timofeeva 2008] Timofeeva, N.M.; Egorova, V.V.; Nikitina, A.A.; Dmitrieva, J.V. Delayed effects of the terms of separation of rat pups from lactating females and low-protein diet on enzyme activity in digestive and non-digestive organs (2008), Bull. Exp. Biol. Med., 145, 676-679.
[Ansorge 2009] Ansorge, S.; Bank, U.; Heimburg, A.; Helmuth, M.; Koch, G.; Tadje, J.; Lendeckel, U.; Wolke, C.; Neubert, K.; Faust, J.; Fuchs, P.; Reinhold, D.; Thielitz, A.; Taeger, M. Recent insights into the role of dipeptidyl aminopeptidase IV (DPIV) and aminopeptidase N (APN) families in immune functions (2009), Clin. Chem. Lab. Med., 47, 253-261.
[Kawai 2009] Kawai, M.; Araragi, K.; Shimizu, Y.; Hara, Y. Identification of placental leucine aminopeptidase and triton-slowed aminopeptidase N in serum of pregnant women (2009), Clin. Chim. Acta, 400, 37-41.
[Stankovic 2008] Stankovic, M.; Vlahovic, P.; Avramovic, V.; Todorovic, M. Distribution of dipeptidyl peptidase IV in patients with chronic tonsillitis (2008), Clin. Vaccine Immunol., 15, 794-798.
[Valaitis 2008] Valaitis, A.P. Bacillus thuringiensis pore-forming toxins trigger massive shedding of GPI-anchored aminopeptidase N from gypsy moth midgut epithelial cells (2008), Insect Biochem. Mol. Biol., 38, 611-618.
[Gabrilovac 2008] Gabrilovac, J.; Breljak, D.; Cupic, B. Regulation of aminopeptidase N (EC 3.4.11.2; APN; CD13) on the HL-60 cell line by TGF-beta1 (2008), Int. Immunopharmacol., 8, 613-623.
[Cai 2008] Cai, J.; Kehoe, O.; Smith, G.M.; Hykin, P.; Boulton, M.E. The angiopoietin/Tie-2 system regulates pericyte survival and recruitment in diabetic retinopathy (2008), Invest. Ophthalmol. Vis. Sci., 49, 2163-2171.
[Takano 2008] Takano, T.; Katada, Y.; Moritoh, S.; Ogasawara, M.; Satoh, K.; Satoh, R.; Tanabe, M.; Hohdatsu, T. Analysis of the mechanism of antibody-dependent enhancement of feline infectious peritonitis virus infection: aminopeptidase N is not important and a process of acidification of the endosome is necessary (2008), J. Gen. Virol., 89, 1025-1029.
[Lukaszuk 2008] Lukaszuk, A.; Demaegdt, H.; Szemenyei, E.; Toth, G.; Tymecka, D.; Misicka, A.; Karoyan, P.; Vanderheyden, P.; Vauquelin, G.; Tourwe, D. Beta-homo-amino acid scan of angiotensin IV (2008), J. Med. Chem., 51, 2291-2296.
[Kuehlmann 2009] Kuehlmann, U.C.; Chwieralski, C.E.; van den Brule, S.; Roecken, C.; Reinhold, D.; Welte, T.; Buehling, F. Modulation of cytokine production and silica-induced lung fibrosis by inhibitors of aminopeptidase N and of dipeptidyl peptidase-IV-related proteases (2009), Life Sci., 84, 1-11.
[Teranishi 2008] Teranishi, J.; Ishiguro, H.; Hoshino, K.; Noguchi, K.; Kubota, Y.; Uemura, H. Evaluation of role of angiotensin III and aminopeptidases in prostate cancer cells (2008), Prostate, 68, 1666-1673.
[Mina-Osorio 2008] Mina-Osorio, P. The moonlighting enzyme CD13: old and new functions to target (2008), Trends Mol. Med., 14, 361-371.
[Yang 2009] Yang, K.; Wang, Q.; Su, L.; Fang, H.; Wang, X.; Gong, J.; Wang, B.; Xu, W. Design and synthesis of novel chloramphenicol amine derivatives as potent aminopeptidase N (APN/CD13) inhibitors (2009), Bioorg. Med. Chem., 17, 3810-3817.
[Liu 2009a] Liu, Y.; Shang, L.; Fang, H.; Zhu, H.; Mu, J.; Wang, Q.; Wang, X.; Yuan, Y.; Xu, W. Design, synthesis, and preliminary studies of the activity of novel derivatives of N-cinnamoyl-L-aspartic acid as inhibitors of aminopeptidase N/CD13 (2009), Bioorg. Med. Chem., 17, 7398-7404.
[Grzywa 2010b] Grzywa, R.; Sokol, A.M.; Sienczyk, M.; Radziszewicz, M.; Kosciolek, B.; Carty, M.P.; Oleksyszyn, J. New aromatic monoesters of alpha-aminoaralkylphosphonic acids as inhibitors of aminopeptidase N/CD13 (2010), Bioorg. Med. Chem., 18, 2930-2936.
[Inagaki 2010] Inagaki, Y.; Tang, W.; Zhang, L.; Du, G.; Xu, W.; Kokudo, N. Novel aminopeptidase N (APN/CD13) inhibitor 24F can suppress invasion of hepatocellular carcinoma cells as well as angiogenesis (2010), Biosci. Trends, 4, 56-60.
[Cui 2010] Cui, S.X.; Qu, X.J.; Gao, Z.H.; Zhang, Y.S.; Zhang, X.F.; Zhao, C.R.; Xu, W.F.; Li, Q.B.; Han, J.X. Targeting aminopeptidase N (APN/CD13) with cyclic-imide peptidomimetics derivative CIP-13F inhibits the growth of human ovarian carcinoma cells (2010), Cancer Lett., 292, 153-162.
[Li 2010] Li, Q.; Fang, H.; Wang, X.; Xu, W. Novel cyclic-imide peptidomimetics as aminopeptidase N inhibitors. Structure-based design, chemistry and activity evaluation. II (2010), Eur. J. Med. Chem., 45, 1618-1626.
[Chen 2009] Chen, J.; Aimanova, K.G.; Pan, S.; Gill, S.S. Identification and characterization of Aedes aegypti aminopeptidase N as a putative receptor of Bacillus thuringiensis Cry11A toxin (2009), Insect Biochem. Mol. Biol., 39, 688-696.
[Shibata 2016] Shibata, M.; Koike, M.; Kusumi, S.; Sato, N.; Uchiyama, Y. A specific tripeptidyl substrate for tripeptidyl peptidase activity is effectively hydrolyzed by alanyl aminopeptidase/aminopeptidase N/CD13 in the rat kidney (2016), Arch. Histol. Cytol., 76, 1-8 .
[Gong 2016] Gong, Q.; Shi, W.; Li, L.; Ma, H. Leucine aminopeptidase may contribute to the intrinsic resistance of cancer cells toward cisplatin as revealed by an ultrasensitive fluorescent probe (2016), Chem. Sci., 7, 788-792 .
[Linz 2015] Linz, L.B.; Liu, S.; Chougule, N.P.; Bonning, B.C. In vitro evidence supports membrane alanyl aminopeptidase N as a receptor for a plant virus in the pea aphid vector (2015), J. Virol., 89, 11203-11212 .
[Quesada 2017] Quesada, A.; Segarra, A.B.; Montoro-Molina, S.; de Gracia, M.D.; Osuna, A.; O'Valle, F.; Gomez-Guzman, M.; Vargas, F.; Wangensteen, R. Glutamyl aminopeptidase in microvesicular and exosomal fractions of urine is related with renal dysfunction in cisplatin-treated rats (2017), PLoS ONE, 12, e0175462 .